IMP biosynthesis via de novo pathway in Clostridium kluyveri (strain ATCC 8527 / DSM 555 / NBRC 12016 / NCIMB 10680 / K1)

Class: Purine metabolism

Sub-pathway: 5-amino-1-(5-phospho-D-ribosyl)imidazole from N(2)-formyl-N(1)-(5-phospho-D-ribosyl)glycinamide
Step 2 of 2: Phosphoribosylformylglycinamidine cyclo-ligase, gene purM (CKL_2686), UniProt A5N0Q2, EC 6.3.3.1
  2-formamido-N(1)-(5-O-phospho-beta-D-ribosyl)acetamidine + ATP = 5-amino-1-(5-phospho-beta-D-ribosyl)imidazole + ADP + phosphate + H(+) [RHEA:23032]
  Location: Cytoplasm
  Evidence for the pathway: by sequence model

Sub-pathway: 5-amino-1-(5-phospho-D-ribosyl)imidazole-4-carboxamide from 5-amino-1-(5-phospho-D-ribosyl)imidazole-4-carboxylate
Step 1 of 2: Phosphoribosylaminoimidazole-succinocarboxamide synthase, gene purC (CKL_2688), UniProt A5N0Q4, EC 6.3.2.6
  5-amino-1-(5-phospho-D-ribosyl)imidazole-4-carboxylate + L-aspartate + ATP = (2S)-2-[5-amino-1-(5-phospho-beta-D-ribosyl)imidazole-4-carboxamido]succinate + ADP + phosphate + 2 H(+) [RHEA:22628]
  Evidence for the pathway: by sequence model

Sub-pathway: 5-formamido-1-(5-phospho-D-ribosyl)imidazole-4-carboxamide from 5-amino-1-(5-phospho-D-ribosyl)imidazole-4-carboxamide (10-formyl THF route)
Step 1 of 1: Bifunctional purine biosynthesis protein PurH, gene purH (CKL_2684), UniProt A5N0Q0, EC 2.1.2.3, 3.5.4.10
  (6R)-10-formyltetrahydrofolate + 5-amino-1-(5-phospho-beta-D-ribosyl)imidazole-4-carboxamide = 5-formamido-1-(5-phospho-D-ribosyl)imidazole-4-carboxamide + (6S)-5,6,7,8-tetrahydrofolate [RHEA:22192]
  IMP + H2O = 5-formamido-1-(5-phospho-D-ribosyl)imidazole-4-carboxamide [RHEA:18445]
  Evidence for the pathway: by sequence model

Sub-pathway: IMP from 5-formamido-1-(5-phospho-D-ribosyl)imidazole-4-carboxamide
Step 1 of 1: Bifunctional purine biosynthesis protein PurH, gene purH (CKL_2684), UniProt A5N0Q0, EC 2.1.2.3, 3.5.4.10
  (6R)-10-formyltetrahydrofolate + 5-amino-1-(5-phospho-beta-D-ribosyl)imidazole-4-carboxamide = 5-formamido-1-(5-phospho-D-ribosyl)imidazole-4-carboxamide + (6S)-5,6,7,8-tetrahydrofolate [RHEA:22192]
  IMP + H2O = 5-formamido-1-(5-phospho-D-ribosyl)imidazole-4-carboxamide [RHEA:18445]
  Evidence for the pathway: by sequence model
